ZNF367 (Homo sapiens): relations recorded in Comparative Toxicogenomics Database

ZNF367 is affected by (-)-epigallocatechin 3-gallate [PMID 22079256]; 17beta-estradiol [PMID 19167446]; 2,3,7,8-tetrachlorodibenzodioxine [PMID 22574217]; 5-fluorouracil [PMID 16510598]; Enterolactone [PMID 19167446]; Resveratrol [PMID 19167446]; aflatoxin M1 [PMID 30928695]; all-trans-retinoic acid [PMID 33167477]; aristolochic acid A [PMID 33212167]; bazedoxifene [PMID 19914376]; benzo[a]pyrene diol epoxide I [PMID 20382639]; bisphenol A [PMID 29275510, 32387340]; butanal [PMID 26079696]; calcitriol [PMID 21592394]; cannabidiol [PMID 33244087]; cisplatin [PMID 27594783]; coumestrol [PMID 19167446]; cyclosporin A [PMID 19159671, 25562108]; deguelin [PMID 33512557]; diazinon [PMID 22964155]; dioxygen [PMID 26516004]; ethyl methanesulfonate [PMID 23649840]; formaldehyde [PMID 23649840]; gold molecular entity [PMID 34973136]; leflunomide [PMID 28988120].
ZNF367 is affected by methyl methanesulfonate [PMID 23649840]; methylparaben [PMID 31745603]; nickel atom [PMID 24768652, 25583101]; niclosamide [PMID 36318118]; paracetamol [PMID 22230336]; pentanal [PMID 26079696]; potassium chromate [PMID 22079256]; progesterone [PMID 21795739]; rotenone [PMID 33512557]; sodium arsenite [PMID 34032870]; sunitinib [PMID 31533062]; tebufenpyrad [PMID 33512557]; testosterone [PMID 21592394]; trichostatin A [PMID 28542535]; urethane [PMID 28818685]; valproic acid [PMID 29154799].